MNXR120467: reaction in the MetaNetX namespace

Reaction: a [glycerolipid]-(E)-11-methyl-12-octadec-12-enoate + O2 + Acceptor = a [glycerolipid]-10,13-epoxy-11-methyl-octadecadienoate + a reduced two electron carrier + H2O
Not balanced or not checked.
Compounds:
- a [glycerolipid]-(E)-11-methyl-12-octadec-12-enoate (MNXM164439; metacycM:E-11-methyl-12-octadec-12-enoate-lipid), C19H35O*, charge 0, SMILES [*]C(=O)CCCCCCCCCC(C)/C=C/CCCCC
- O2 (MNXM735438; chebi:15379), O2, charge 0, SMILES O=O
- Acceptor (MNXM8975; keggC:C00028)
- a [glycerolipid]-10,13-epoxy-11-methyl-octadecadienoate (MNXM166764; metacycM:epoxy-11-methyl-octadecadienoate-lipid), C19H31O2*, charge 0, SMILES [*]C(=O)CCCCCCCCC1=C(C)C=C(CCCCC)O1
- a reduced two electron carrier (MNXM36; metacycM:Donor-H2), H4*, charge 0, SMILES [H][*]([H])([H])[H]
- H2O (WATER; mnx:WATER), H2O, charge 0, SMILES [H]O[H]

The same reaction in each source database:
- MetaCyc RXN-16881: a [glycerolipid]-(E)-11-methyl-12-octadec-12-enoate + dioxygen + an oxidized electron carrier => a [glycerolipid]-10,13-epoxy-11-methyl-octadecadienoate + H2O + a reduced two electron carrier
- ModelSEED rxn44891: O2 + Acceptor + E-11-methyl-12-octadec-12-enoate-lipid = H2O + Donor-H2 + epoxy-11-methyl-octadecadienoate-lipid
